# C1a-C2a:*-*:C2b-C2b; C1b-C2b:*-*:C1y+C2y-C2y+C2y; C1y-C2y:*-*:C1a+C2y+C5x-C1a+C2y+C5x; C1y-C2y:*-*:C1b+C2y+N1x-C2b+C2y+N1x
KEGG reaction class RC02553 (atom-type changes at the reaction centre, the different atoms and the matched atoms)

## Substrate-product pairs
* Biliverdin / (3Z)-Phycoerythrobilin

## Reactions
* (3Z)-Phycoerythrobilin + 2 Oxidized ferredoxin <=> Biliverdin + 2 Reduced ferredoxin (R09491)

## Pathways
* Porphyrin metabolism (rn00860)
* Biosynthesis of secondary metabolites (rn01110)

## Orthologs
* Prochlorococcus phage phycoerythrobilin synthase [EC:1.3.7.6] (K21796)
